Type: protein
Organism: Homo sapiens

Targets:
- [this protein] up-regulates Cell_cycle_exit (phenotype) (indirect). PMID 21898542
- [this protein] is a component of CyclinD3/CDK11A (complex). PMID 12082095
- [this protein] is a component of CyclinD3/CDK11B (complex). PMID 12082095
- [this protein] is a component of CyclinD3/CDK6 (complex). PMID 8114739

Regulator: CCND3
Identifier: P30281
Protein name: G1/S-specific cyclin-D3